TAF7 (Homo sapiens): relations recorded in Comparative Toxicogenomics Database

TAF7 is affected by 1-fluoro-2,4-dinitrobenzene [PMID 23999411]; 2-methylcholine [PMID 21179406]; Arsenic [PMID 25304211]; Copper [PMID 24690739]; FR900359 [PMID 37730182]; N(alpha)-methyl-L-tryptophan [PMID 31054353]; Silver [PMID 26014281]; Zinc deficiency [PMID 18593933, 22171008]; acrylamide [PMID 32763439]; all-trans-retinoic acid [PMID 33167477]; antimycin A [PMID 33512557]; aristolochic acid A [PMID 33212167]; benzo[a]pyrene diol epoxide I [PMID 19150397]; caffeine [PMID 35688186]; carbamazepine [PMID 25979313]; chromium atom [PMID 17547211]; copper(II) oxide [PMID 22077320]; copper(II) sulfate [PMID 19549813]; deguelin [PMID 33512557]; dicrotophos [PMID 28302478]; disodium selenite [PMID 18175754]; disulfiram [PMID 24690739]; ethanol [PMID 28986285]; paracetamol [PMID 21420995]; phenol [PMID 17547211].
TAF7 is affected by picoxystrobin [PMID 33512557]; potassium dichromate [PMID 17547211, 23608068]; quercetin [PMID 35688186]; resorcinol [PMID 22623647]; silicon dioxide [PMID 23806026]; theophylline [PMID 16083514]; urethane [PMID 28818685]; valproic acid [PMID 23179753, 25979313].